Text mining of the figure suggests these Homo sapiens genes: APC, CD80, CD86, CD28, MYC, MTOR, TSC2, TSC1, CPT1A, SLC7A1, OPA1
Text mining of the figure suggests these Mus musculus genes: Apc, Cd80, Cd86, Cd28, Myc, Mtor, Hk, Tsc2, Tsc1, Cpt1a, Slc7a1, fa, Opa1

Caption: Metabolic reprogramming in CD8+ T‐cell activation and memory formation. (A) Metabolic changes in CD8+ T cells upon activation. Upon antigen recognition, stimulatory signals T‐cell receptor (TCR) and costimulation CD28 induce the activation of PI3K‐AKT pathway, mTOR, and the calcium release in the cytosol. This pathway result in the upregulation of the transcription factors NFAT and Myc that promote glycolysis and glutaminolysis. (B) Metabolic regulation during memory CD8+ T‐cell formation. After antigen clearance, mTORC1 is inhibited which leads to the downregulation of aerobic glycolysis. Fatty acids are used as main substrates for energy production: fatty acids enter the mitochondria through CPT1‐α and are transformed in acetyl‐CoA by fatty‐acid oxidation. Acetyl‐CoA enters then the tricarboxylic acid cycle to support the oxidative phosphorylation and energy production. Mitochondrial fitness is also closely regulated by proteins involved in mitophagy like Nix and also by inner mitochondrial membrane protein Optic atrophy 1 (OPA1) that promotes mitochondrial fusion.
Paper: Metabolic dynamics instruct CD8+ T‐cell differentiation and functions. Alessio Bevilacqua, et al. Eur J Immunol. 2022 Apr;52(4):541-549. PMC9314626, F2
Pathway figure: Metabolic dynamics instruct CD8+ T‐cell differentiation and functions
